# clpA

Organism: Escherichia coli K-12 MG1655
Source: RegulonDB 14.5
Location: 923264-925540, forward strand
Promoter sequences: the transcription start is the capital letter

Genes in order:
1. clpA (b0882): ATP-dependent Clp protease ATP-binding subunit ClpA

Transcription units:
- clpA, from promoter clpAp1 (sigma70), start -184 from clpA, sequence ttacactccgatggagtttgttattgacgtgttacaaaaattcttttcttatgatgtagaAcgtgcaacgcaattgatgct. Weak evidence, PMID 2186030.
- clpA, from promoter clpAp2, start -172 from clpA, sequence ggagtttgttattgacgtgttacaaaaattcttttcttatgatgtagaacgtgcaacgcaAttgatgctcgctgttcacta. Weak evidence, PMID 2186030.
- clpA, from promoter clpAp3, start -54 from clpA, sequence gttgcagaaaccaaagtggcgatggtgaacaagtacgcgagggagaatgagcatccattgCtgtgtacgctagaaaaagcc. Weak evidence, PMID 2186030.
